Neomycin
Canis lupus familiaris, Comparative Toxicogenomics Database, MeSH D009355

Effects on cell and tissue processes:
- Neomycin results in decreased cell population proliferation, in Kidney Tubules, Proximal, Cells, Cultured (PMID 25458622)
